Reaction: H+ + Oxaloacetate + Deamino-NADH <-> L-Malate + Nicotinamide hypoxanthine dinucleotide (SABIO-RK)
MetaNetX Reaction: MNXR144304

Thermus thermophilus: malate dehydrogenase (EC 1.1.1.37).
  H+ + Deamino-NADH + Oxaloacetate => Nicotinamide hypoxanthine dinucleotide + L-Malate; rate law Michaelis-Menten; recombinant; pH 7, 30 °C; kcat 297.5 ± 8.8 s^-1, Km(Deamino-NADH) 3.75e-05 ± 2.6e-06 M, concentration(Deamino-NADH) 2e-06 to 0.0002 M, concentration(Oxaloacetate) 5e-05 M, kcat/Km(Deamino-NADH) 7.9e+06 M^-1 s^-1